Costimulatory pathways relevant in transplantation
Costimulatory pathways in transplantation. Nina Pilat, et al. Semin Immunol. 2011 Aug;23(4):293-303. PMC3203219, F1

Costimulatory pathways relevant in transplantation. (a) Expression patterns of costimulatory molecules on T cells and APC are depicted. Categorization according to structure and function as positive or negative signalling pathway are indicated. (b) Costimulation blockers in (pre)clinical development and their ligands are depicted. Signals inhibited by these compounds are shown in grey.

Automatic matches of the figure's words to Homo sapiens gene names (unchecked): CD28, CD40, APC, ICOS, CD70, BTLA
